MNXR199845: reaction in the MetaNetX namespace

Reaction: a holo-[CloN5 prolyl-carrier protein] (MNXM1562798) + (L-Prolyl)adenylate (MNXM814648) = L-prolyl-[CloN5 prolyl-carrier protein] (MNXM1562946) + H(+) (MNXM1) + AMP (MNXM728294)
Mass and charge balanced.
Compounds:
- a holo-[CloN5 prolyl-carrier protein] (MNXM1562798; metacycM:CloN5), C14H25N3O8PS*2, charge -1, SMILES [*]N[C@@H](COP(=O)([O-])OCC(C)(C)[C@@H](O)C(=O)NCCC(=O)NCCS)C([*])=O
- (L-Prolyl)adenylate (MNXM814648; keggC:C20656), C15H21N6O8P, charge 0, SMILES NC1=NC=NC2=C1N=CN2[C@@H]1O[C@H](COP(=O)(O)OC(=O)[C@@H]2CCCN2)[C@@H](O)[C@H]1O
- L-prolyl-[CloN5 prolyl-carrier protein] (MNXM1562946; metacycM:L-Prolyl-CloN5), C19H33N4O9PS*2, charge 0, SMILES [*]N[C@@H](COP(=O)([O-])OCC(C)(C)[C@@H](O)C(=O)NCCC(=O)NCCSC(=O)[C@@H]1CCC[NH2+]1)C([*])=O
- H(+) (MNXM1; mnx:PROTON), H, charge 1, SMILES [H+]
- AMP (MNXM728294; chebi:456215), C10H12N5O7P, charge -2, SMILES NC1=NC=NC2=C1N=CN2[C@@H]1O[C@H](COP(=O)([O-])[O-])[C@@H](O)[C@H]1O

The same reaction in each source database:
- MetaCyc RXN-23157: (L-prolyl)adenylate + a holo-[CloN5 prolyl-carrier protein] => L-prolyl-[CloN5 prolyl-carrier protein] + AMP + H+
